Reaction: 50 ATP (MNXM3) + 1,2-Diacylglycerol (E.coli) (MNXM90584) = 50 ADP (MNXM40333) + Phosphatidate (E.coli) (MNXM729315)
Not balanced or not checked.

The same reaction in each source database:
- BiGG: ADP C10H12N5O10P2 + H+ + 0.02 Phosphatidate  (E.coli) = ATP C10H12N5O13P3 + 0.02 1,2-Diacylglycerol  (E.coli)

Names: Diacylglycerol kinase

Source identifiers: BiGG DAGK_EC
MetaNetX MNXR142720
